Pathway figure: NFKB pathway in pancreatic acinar cells
Paper: Genetics and pathophysiology of pancreatitis. Julia Mayerle, et al. Gastroenterology. ;156(7):1951-1968.e1. PMC6903413, F4
Possible Homo sapiens genes, matched automatically to the figure's text: CCK, IL6, TNF, CTSB

Caption: NFκB pathway in pancreatic acinar cells. The early activation of NFκB follows the same time pattern as trypsinogen activation. Both are induced by cytoplasmatic Ca2+ influx, but NFκB did not depend on trypsinogen activation. The phosphorylation of IκBα, followed by proteasomal degradation and the nuclear translocation of NFκB (p65/p50) occurs in parallel to protease activation. NFκB as transcription factor acts in two directions; first the transcriptions of pro-inflammatory genes like IL6 or TNFα to initiate the immune response and second the transcription of pro-survival genes. Therefore NFκB can directly influence protease activity to protect cells by the up-regulation of Spi2A, a serine protease inhibitor.
